Regulon: cg2737 regulon
Species: Corynebacterium glutamicum ATCC 13032
Database: CoryneRegNet 7

Repressed targets (4):
- accBC (cg0802): site ccccagaatatgagtaagtcctcatatct, experimental, PMID 20923423
- dtsR1 (cg0812): site tttcaaaacatgaccatttcctcaccttt, experimental, PMID 20923423, 25449109
- fas-IB (cg0957): site ccgcaaaagatgacgttttcctcatgatt, experimental, PMID 20923423
- fas-IA (cg2743): site ccgaaatagatgactaaaccctcatgttt, experimental, PMID 20923423, 25449109
